MAPKAPK2 (MAPK activated protein kinase 2)
Homo sapiens, iPTMnet

Substrates (phosphorylation sites) (46):
- HNRNPA0 (heterogeneous nuclear ribonucleoprotein A0): S84 (neXtProt); S84 (UniProt); PMID 12456657, 20932473
- ETV1 (ETS variant transcription factor 1): S191 (HPRD); S216 (HPRD); S191 (neXtProt); S216 (neXtProt); PMID 11551945
- CREB1 (cAMP responsive element binding protein 1): S133 (HPRD); S119 (SIGNOR); PMID 8887554, 17389598, 20626350
- BCL2L1 (BCL2 like 1): S62 (neXtProt); PMID 22617334
- PARN (poly(A)-specific ribonuclease): S557 (neXtProt); S557 (SIGNOR); S557 (UniProt); PMID 20932473, 16964243
- YWHAZ (tyrosine 3-monooxygenase/tryptophan 5-monooxygenase activation protein zeta): S58 (HPRD); S58 (neXtProt); S58 (SIGNOR); PMID 12861023
- PIAS1 (protein inhibitor of activated STAT 1): S522 (neXtProt); S522 (SIGNOR); PMID 23202365
- LIMK1 (LIM domain kinase 1): S323 (neXtProt); S323 (SIGNOR); S323 (UniProt); PMID 16456544
- BAG2 (BAG cochaperone 2): S20 (HPRD); S20 (neXtProt); S20 (SIGNOR); PMID 15271996, 19651622, 20068231
- MYLK2 (myosin light chain kinase 2): S151 (neXtProt); PMID 11795875
- MAPKAPK2 (MAPK activated protein kinase 2): T338 (neXtProt); PMID 8846784
- CDC25C (cell division cycle 25C): S216 (neXtProt); PMID 15629715
- SRF (serum response factor): S103 (HPRD); S103 (neXtProt); S103 (SIGNOR); PMID 10318869, 10753652, 12171911, 8413226
- HSPB1 (heat shock protein family B (small) member 1): S15 (HPRD); S78 (HPRD); S82 (HPRD); S15 (neXtProt); S78 (neXtProt); S82 (neXtProt); S15 (SIGNOR); S78 (SIGNOR); S82 (SIGNOR); S15 (UniProt); S78 (UniProt); S82 (UniProt); PMID 1332886, 16565220, 18088087, 18212344, 18669648, 18691976, 18767875, 19007248, 19562805, 19651622, 19664994, 20058876 and 14 more
- ALOX5 (arachidonate 5-lipoxygenase): S272 (HPRD); S272 (neXtProt); S272 (UniProt); PMID 10779545, 11844797
- MDM2 (MDM2 proto-oncogene): S157 (neXtProt); S166 (neXtProt); S166 (SIGNOR); PMID 15688025
- KRT20 (keratin 20): S13 (neXtProt); S13 (UniProt); PMID 20724476, 16608857
- TP53 (tumor protein p53): S20 (neXtProt); PMID 11896587
- LPCAT2 (lysophosphatidylcholine acyltransferase 2): S34 (neXtProt); PMID 20663880
- AGO2 (argonaute RISC catalytic component 2): S387 (neXtProt); S387 (SIGNOR); PMID 18476811, 20626350
- TRIM28 (tripartite motif containing 28): S473 (neXtProt); PMID 23740979
- RTN4 (reticulon 4): S7 (neXtProt); S107 (SIGNOR); PMID 16095439
- ARPC5 (actin related protein 2/3 complex subunit 5): S77 (HPRD); S77 (neXtProt); PMID 12829704, 20068231
- E2F1 (E2F transcription factor 1): S364 (neXtProt); PMID 22802261
- RPS6KA3 (ribosomal protein S6 kinase A3): S386 (neXtProt); S386 (UniProt); PMID 17906627, 18691976
- TH (tyrosine hydroxylase): S19 (HPRD); S40 (HPRD); S19 (neXtProt); S71 (neXtProt); PMID 11359875, 6150037, 7901013
- TSC2 (TSC complex subunit 2): S1254 (HPRD); S1254 (neXtProt); S1254 (SIGNOR); PMID 12582162
- DDX5 (DEAD-box helicase 5): S198 (neXtProt); PMID 23482664
- ZFP36 (ZFP36 zinc finger CCCH-type): S113 (neXtProt); S184 (neXtProt); S186 (neXtProt); S273 (neXtProt); S323 (neXtProt); S60 (neXtProt); S66 (neXtProt); T257 (neXtProt); T271 (neXtProt); S186 (UniProt); PMID 14688255, 16262601
- AKT1 (AKT serine/threonine kinase 1): S473 (neXtProt); PMID 8978681
- AATF (apoptosis antagonizing transcription factor): T366 (neXtProt); T366 (SIGNOR); PMID 22909821
- CEP131 (centrosomal protein 131): S47 (UniProt); S78 (UniProt); PMID 18669648, 21406692
- KRT18 (keratin 18): S53 (neXtProt); PMID 20724476
- RPS6KA1 (ribosomal protein S6 kinase A1): S380 (neXtProt); PMID 17906627
- CDC25B (cell division cycle 25B): S169 (neXtProt); S323 (neXtProt); S353 (neXtProt); S375 (neXtProt); PMID 16861915
- ZFP36L1 (ZFP36 like 1 zinc finger CCCH-type): S203 (neXtProt); S54 (neXtProt); S92 (neXtProt); S203 (SIGNOR); S54 (SIGNOR); S92 (SIGNOR); S203 (UniProt); S54 (UniProt); S92 (UniProt); PMID 18326031, 17030608, 15538381
- EEF2K (eukaryotic elongation factor 2 kinase): S377 (HPRD); S377 (neXtProt); PMID 12171600
- PDE4A (phosphodiesterase 4A): S152 (neXtProt); S152 (SIGNOR); PMID 21323643
- TAB3 (TGF-beta activated kinase 1 (MAP3K7) binding protein 3): S506 (UniProt); PMID 18021073
- RCSD1 (RCSD domain containing 1): S179 (neXtProt); S244 (neXtProt); S179 (UniProt); S244 (UniProt); PMID 15850461
- MRTFA (myocardin related transcription factor A): S312 (RLIMS-P); S333 (RLIMS-P); PMID 27492266
- LSP1 (lymphocyte specific protein 1): S204 (HPRD); S252 (HPRD); S142 (HPRD); S190 (HPRD); S204 (neXtProt); S252 (neXtProt); S252 (UniProt); PMID 8995217, 19413330, 20058876, 20166139, 17481585
- VIM (vimentin): S39 (neXtProt); S51 (neXtProt); S56 (neXtProt); S83 (neXtProt); PMID 12761892
- UBE2J1 (ubiquitin conjugating enzyme E2 J1): S184 (RLIMS-P); S184 (SIGNOR); S184 (UniProt); PMID 24020373, 23186163
- HSF1 (heat shock transcription factor 1): S121 (neXtProt); S121 (UniProt); PMID 16278218, 15760475
- PLK1 (polo like kinase 1): S326 (neXtProt); S383 (neXtProt); S326 (SIGNOR); PMID 18695677
